enviPath rule bt0342-4298.2: 1,2-Dihydroxybenzenoid w fused aliphatic ring > 2-Oxo-3-butenoate aliphatic ring

[C:11]@-[c:2]1[c;R1:4][c;R1:5][c:6](-[#8:8]([H]))[c:7](-[#8:1]([H]))[c:3]1@-[#6:12]>>[#6:12]-[#6:3](=O)-[#6:2](\[#6:11])=[#6:4]/[#6:5]=[#6:6](/[#8:8]([H]))-[#6:7](-[O-])=[O:1]
[C:11]@-[c:2]1[c;R1:4][c;R1:5][c:6](-[#8:8]([H]))[c:7](-[#8:1]([H]))[c:3]1@-[#6:12]
[#6:12]-[#6:3](=O)-[#6:2](\[#6:11])=[#6:4]/[#6:5]=[#6:6](/[#8:8]([H]))-[#6:7](-[O-])=[O:1]